Signalling pathways that control maintenance of BCSCsWnt binds its co-receptors: Frizzled (Fz) and LRP5/LRP6
PMC4322524

Automatic matches of the figure's words to Homo sapiens gene names (unchecked): SHH, LRP6, LRP5, GSK3B, APC, CTNNB1
